Pathway figure: MiRNAs in EMT regulation via PI3K/AKT signaling pathway in pancreatic tumor cells
Paper: MicroRNAs as the critical regulators of epithelial mesenchymal transition in pancreatic tumor cells. Faezeh Tolue Ghasaban, et al. Heliyon. 2024 May 15;10(9). PMC11079401, F3
Possible Homo sapiens genes, matched automatically to the figure's text: ANXA3, S100P, KDM5B, PDK1, MTOR

Caption: Role of miRNAs in EMT regulation via PI3K/AKT signaling pathway in pancreatic tumor cells. (Created with BioRender.com)
